The Synthetic Surfactant Amphipol Polymers (SS-AP) Family (TC 8.D.1)
============================================================

Transporter Classification Database family. Class 8: Accessory Factors Involved in Transport; subclass 8.D: .

The Synthetic Surfactant Amphipol Polymers (SS-AP) Family

Amphipols (APs) comprise several classes of synthetic surfactants that make it possible to handle membrane proteins in detergent-free aqueous solution as though they were soluble proteins. The strongly hydrophilic backbones of these polymers is grafted with hydrophobic chains, making them amphiphilic. Amphipols have been shown to stabilize in aqueous solution under their native state four well-characterized integral membrane proteins: (i) bacteriorhodopsin, (ii) a bacterial photosynthetic reaction center, (iii) cytochrome b6f, and (iv) matrix porin (Tribet et al. 1996; APs are amphiphilic polymers that bind to the transmembrane surfaces of a protein in a noncovalent but quasi-irreversible manner. Membrane proteins complexed by APs are in their native state, stable, and they remain water-soluble in the absence of detergent (Popot et al. 2003). APs are amphipathic polymers that adsorb onto the hydrophobic transmembrane surfaces of membrane proteins. Their usefulness, constraints, and prospects for functional and structural studies have been discussed (Popot 2010). Rajesh et al. 2011 reviewed techniques to produce functional membrane proteins and discuss amphipols, nanodisc and styrene maleic acid lipid particle (SMALP) technologies that are used to allow cell-free expression of membrane proteins. The structures and solution behaviors; the mechanisms of association with membrane proteins; and the dynamics and solution properties of the resulting complexes have been discussed (Popot et al. 2011). Amphipol-assisted folding of inclusion bodies has been useful (Banères et al. 2011). Amphipols have been used to study GPCRs (TC#1.A.14), TRP and Ryanodine channels (TC#s 1.A.4 and 1.A.3, respectively) and integral membrane proteases (Klöpfer and Hagn 2019; Barniol-Xicota and Verhelst 2020).

Aamphipols are designed to keep membrane proteins soluble in water in the absence of a free surfactant. High molecular weight (MW) congeners of amphipols are known to exhibit a high affinity for hydrophobic particles (Tribet et al. 1996). Thus, low MW amphipols can keep soluble in their native state the four integral membrane proteins: (i) bacteriorhodopsin (BR), (ii) the photosynthetic reaction center from Rhodobacter sphaeroides R-26 (RC), (iii) the cytochrome b6f complex from Chlamydomonas reinhardtii, and (iv) the matrix porin (OmpF) from Escherichia coli. Amphipols (APs). APs are amphiphilic polymers that bind to the transmembrane surface of the protein in a noncovalent but, in the absence of a competing surfactant, quasi-irreversible manner. Membrane proteins complexed by APs are in their native state, stable, and they remain water-soluble